Relaxin receptors

Organism: Homo sapiens
Source: Reactome R-HSA-444821

Relaxins are part of a family of peptide hormones that diverged from insulin in early vertebrate evolution to form the insulin-like peptides and relaxins, now often referred to as the relaxin peptide family. All are heterodimers; both chains are cleaved from a common propeptide and cross-linked by 2 disulphide bonds. Humans have 3 true relaxins encoded by 3 related genes, plus several more distantly related insulin-like peptide genes. Non-primates have 2 relaxin genes. The major circulating form of relaxin in humans is relaxin-2, equivalent to relaxin-1 in non-primates. Relaxin-3 is very highly conserved. Little is known about human relaxin-1; several of the insulin-like peptides have no known receptor or function.
There are 4 human G-protein coupled receptors for relaxin family peptides. Relaxin receptor 1 (RXFP1) and relaxin receptor 2 (RXFP2) are also known as LGR7 and LGR8 respectively, members of the LRR-containing G protein-coupled receptors (LGRs). Relaxin-3 receptor 1 (RXFP3) and Relaxin-3 receptor 2 (RXFP4) are unrelated, having more homology with small peptide receptors such as the somatostatin receptors.
References, PMID: 12826326, 17293890

Parent pathway: Peptide ligand-binding receptors

Steps (the source gives no order):

Step 1. Relaxin 3 receptor 1 binds relaxin 3
Equation: RXFP3 [plasma membrane] + Relaxin-3 [extracellular region] => RXFP3:Relaxin-3 [plasma membrane]
Relaxin-3 receptor 1 (RXFP3, GPCR135 or SALPR) is activated by relaxin-3.
Where:
  Relaxin-3 = complex of RLN3(26-52), RLN3(119-142)
  RXFP3:Relaxin-3 = complex of Relaxin-3, RXFP3
References, PMID: 14522968, 17293890
Leads on, in another pathway, to: Liganded Gi-activating GPCRs bind inactive heterotrimeric G-protein Gi (in G alpha (i) signalling events)

Step 2. Relaxin receptor 2 binds relaxin 2 and INSL3
Equation: RXFP2 ligands [extracellular region] + RXFP2 [plasma membrane] => RXFP2:RXFP2 ligands [plasma membrane]
Relaxin receptor 2 (RXFP2 or LGR8) is activated by porcine relaxin, human relaxin-2 and insulin-like peptide-3 (INSL3). Relaxin affinity is lower than for Relaxin receptor 1, suggesting that this receptor functions as an INSL3 receptor.
Where:
  RXFP2 ligands = any of Relaxin-2, Insulin-like peptide 3
  Relaxin-2 = complex of RLN2(25-53), RLN2(162-185)
  Insulin-like peptide 3 = complex of INSL3(21-55), INSL3(106-131)
  RXFP2:RXFP2 ligands = complex of RXFP2 ligands, RXFP2
References, PMID: 12114498, 17293890, 12506116
Leads on, in another pathway, to: ADORA2B:Ade-Rib binds heterometric G-protein Gs (in ADORA2B mediated anti-inflammatory cytokines production); Liganded Gs-activating GPCRs bind inactive heterotrimeric Gs (in G alpha (s) signalling events)

Step 3. Relaxin receptor 1 binds relaxin 2 and 3
Equation: RXFP1 [plasma membrane] + Relaxin-2, Relaxin-3 [extracellular region] => RXFP1:Relaxin-2,Relaxin-3 [plasma membrane]
Relaxin receptor 1 (RXFP1 or LGR7) was identified as a receptor for porcine relaxin and subsequently shown to bind human relaxin-2 and relaxin-3.
Where:
  Relaxin-2, Relaxin-3 = any of Relaxin-2, Relaxin-3
  RXFP1:Relaxin-2,Relaxin-3 = complex of RXFP1, Relaxin-2, Relaxin-3
References, PMID: 11809971, 17293890, 20138959, 12506116
Leads on, in another pathway, to: ADORA2B:Ade-Rib binds heterometric G-protein Gs (in ADORA2B mediated anti-inflammatory cytokines production); Liganded Gs-activating GPCRs bind inactive heterotrimeric Gs (in G alpha (s) signalling events)

Step 4. Relaxin 3 receptor 2 binds relaxin 3 and INSL5
Equation: RXFP4 [plasma membrane] + RXFP4 ligands [extracellular region] => RXFP4:RXFP4 ligands [plasma membrane]
Relaxin-3 receptor 2 (RXFP4 or GPR100) is activated by relaxin-3 and by INSL5. Because of overlapping expression patterns between ligand and receptor Relaxin-3 receptor 2 is considered to be a high affinity INSL5 receptor.
Where:
  RXFP4 ligands = any of Insulin-like peptide 5, Relaxin-3
  Insulin-like peptide 5 = complex of INSL5(115-135), INSL5(23-46)
  RXFP4:RXFP4 ligands = complex of RXFP4, RXFP4 ligands
References, PMID: 17293890, 15525639, 14522967
Leads on, in another pathway, to: Liganded Gi-activating GPCRs bind inactive heterotrimeric G-protein Gi (in G alpha (i) signalling events)

Participating genes (8): INSL3, INSL5, RLN2, RLN3, RXFP1, RXFP2, RXFP3, RXFP4